Organism: Homo sapiens

Regulation collected from pathway and interaction resources:
AR (Androgen receptor) regulates transcription of [this gene product] [HTRIdb; PMID 20610535]

Intercellular roles and location: intracellular, plasma membrane, transmembrane, transporter

Target: XKR8
Identifier: Q9H6D3
Protein name: XK-related protein 8